Curated chemical-gene interactions, Comparative Toxicogenomics Database
Organism: Homo sapiens

Interactions in context:
- the compound binds to and results in decreased activity of HTR1A protein (PMID 15482641)

Compound: 1-(2-methoxyphenyl)-4-(4-(2-phthalimido)butyl)piperazine (MeSH C058895)
